CodY regulon
Clostridium difficile 630, CollecTF

Regulator gene: Q18BE1

Repressed targets (3):
- CD630_15470: site AATTCTCTGAAACAC at NC_009089.1:1795172-1795186, DNA-array expression analysis, DNAse footprinting, EMSA, qRT-PCR [RNA], PMID 20709897
- CD630_23440: site AAGTTTTTGATATTT at NC_009089.1:2714015-2714029, DNA-array expression analysis, DNAse footprinting, EMSA, qRT-PCR [RNA], PMID 20709897
- CD630_08820: site AATTAACAGAATCTT at NC_009089.1:1059845-1059859, DNA-array expression analysis, DNAse footprinting, EMSA, qRT-PCR [RNA], PMID 20709897; site AATCTTTATACAATT at NC_009089.1:1059854-1059868, DNA-array expression analysis, DNAse footprinting, EMSA, qRT-PCR [RNA], PMID 20709897
